Organism: Homo sapiens
Source: HPA subcellular, location

Members (1079):
AATF, ABCA12, ABCB8, ABCC8, ABCF3, ABHD14B, ABTB1, ACADVL, ACOX1, ACOXL, ACSL3, ACTR2, ADAMTS12, ADAR, ADCY3, ADPRHL1, ADTRP, AEN, AFG2B, AGBL2, AGPAT4, AIRIM, AKAP11, AKTIP, ALG14, AMDHD2, AMPD3, ANAPC11, ANG, ANKRD30A, ANKRD30B, ANKRD31, ANKRD49, ANXA10, APOC3, APTX, ARFIP2, ARHGAP11A, ARID5A, ARL2, ARPP19, ARPP21, ASB18, ASXL1, ATF3, ATF6B, ATG10, ATP13A3, ATP6V1G1, ATP8B2
ATXN1, ATXN1L, ATXN3, AXIN1, AZIN1, B3GNT4, B3GNT5, B3GNTL1, B9D2, BAHCC1, BATF2, BATF3, BCAR1, BCAS3, BCKDHB, BLCAP, BMAL2, BMI1, BMS1, BNIP2, BOP1, BPGM, BRD3OS, BRF2, BRIX1, BRWD1, BTBD16, BUD23, BYSL, C11orf68, C15orf61, C18orf21, C19orf53, C19orf67, C1D, C1orf210, C2CD4A, C2orf68, C2orf81, C8orf34, C9orf152, C9orf85, CA13, CABLES2, CACHD1, CAMKMT, CAMLG, CAMTA1, CAPS2, CASP8AP2
CBS, CBY1, CC2D2B, CCDC137, CCDC148, CCDC149, CCDC171, CCDC175, CCDC24, CCDC59, CCDC7, CCDC86, CCDC87, CCNO, CCNY, CD180, CD1E, CD83, CDCA7L, CDCA8, CDK4, CDK5RAP3, CDV3, CEACAM19, CENPP, CEP85, CERCAM, CHD3, CHD7, CHDH, CHLSN, CHP2, CHRM2, CHST1, CIMAP1D, CIPC, CKAP5, CLDN2, CLDND1, CLN6, CMAS, CMSS1, CNBD2, COQ5, COX10, COX7A2L, CPS1, CPT2, CRAMP1, CRELD1
CRIP2, CRYL1, CSTB, CT45A1, CT45A10, CT45A2, CT45A3, CT45A5, CT45A6, CT45A7, CT45A8, CT45A9, CT47A11, CT47B1, CTSB, CUL1, CUSTOS, CUTC, CYB561A3, CYB5D1, DCAF13, DCTN3, DCUN1D5, DDA1, DDAH1, DDRGK1, DDX10, DDX11, DDX18, DDX23, DDX24, DDX27, DDX28, DDX31, DDX41, DDX47, DDX5, DDX50, DDX51, DDX52, DDX53, DDX54, DDX55, DDX56, DEDD, DEGS2, DEPDC7, DFFB, DGAT1, DGKQ
DHRS3, DHX33, DHX9, DIAPH2, DIMT1, DLG3, DLK2, DMRT2, DMXL1, DNAAF2, DNAAF5, DNAJA2, DNAJB13, DNAJC21, DNAL4, DNMBP, DNTTIP1, DNTTIP2, DOC2A, DOCK1, DOCK4, DOHH, DOLK, DPH5, DPH6, DPPA4, DRGX, DRICH1, DTD1, DTL, DTX3, DUSP1, DUSP21, DUX4, DYNC2I2, E2F5, E2F8, EBNA1BP2, ECEL1, EEIG2, EFCAB14, EGFR, EID3, EIF3L, EIPR1, ELAVL1, ELL3, ELOA2, ELOC, EMX1
EN2, ENOPH1, ENSA, EPC1, ERF, ERFL, ESF1, ETV3, ETV3L, ETV6, EWSR1, EXOC3L2, EXOSC10, EXOSC2, EXOSC5, EXOSC9, FAM131C, FAM133A, FAM133B, FAM13A, FAM171B, FAM193B, FAM204A, FAM229B, FAM32A, FAM90A1, FAM90A10, FAM90A11, FAM90A12, FAM90A13, FAM90A14, FAM90A15, FAM90A16, FAM90A17, FAM90A18, FAM90A19, FAM90A20, FAM90A22, FAM90A23, FAM90A24, FAM90A26, FAM90A3, FAM90A5, FAM90A7, FAM90A8, FAM90A9, FAM98C, FANCD2, FAR2, FAU
FBXL2, FBXO11, FBXO36, FBXW10B, FEN1, FEZ2, FGF7, FIRRM, FKBP15, FOXI1, FOXM1, FPR1, FTSJ3, FXYD1, FYTTD1, GABRG3, GADD45B, GALNT17, GALNT5, GAS2, GCKR, GCLC, GEMIN2, GET3, GET4, GFPT1, GIN1, GLCCI1, GLE1, GLI2, GLI3, GMPR2, GNAI1, GNAI3, GNL2, GNL3L, GORAB, GPATCH4, GPER1, GPR137, GPR37, GPR65, GPRC5B, GPRIN3, GRAMD2A, GRWD1, GSKIP, GSTO2, GTF3C1, GTPBP4
GTSF1L, GYG2, GZF1, H1-10, HAP1, HAUS7, HDDC2, HDHD3, HECTD1, HELZ, HERPUD2, HES7, HINT3, HIRIP3, HJURP, HMGA2, HMGB2, HMGB3, HMGN2, HMGN4, HMGXB3, HOMEZ, HORMAD1, HOXD9, HS1BP3, HSBP1, HSD3B1, HSD3B2, HTD2, IDH3G, IER5, IFI16, IFI27L2, IFI35, IGF1R, ILF3, IMP3, IMP4, INKA2, INO80B, INTS3, IPCEF1, IQCF3, IRAK4, IRX2, JADE3, JRK, KAT6A, KCNB2, KCNC4
KCTD1, KCTD6, KDM6A, KDM7A, KIAA0319L, KIAA1755, KIF18B, KIF1C, KIF2A, KIF2B, KLF6, KLHDC4, KLHDC9, KLLN, KNOP1, KRCC1, KRI1, KRR1, KRT74, KYAT3, L3MBTL3, LBX1, LCA5, LDB2, LDOC1, LEKR1, LETMD1, LEUTX, LHFPL6, LHX8, LIAT1, LIN28A, LIN28B, LLPH, LRCH1, LRP1, LRP10, LRRC10B, LRRC23, LRRC40, LRRC75A, LRRN4, LRWD1, LSM3, LURAP1L, LUZP1, LYAR, LZTS1, M1AP, MACROD2
MAD2L1BP, MAFB, MAGED2, MAGEH1, MAK, MAK16, MAP1S, MAP2K5, MAP3K9, MAPK13, MAPKBP1, MBD3L2, MBD3L2B, MBD3L3, MBD3L4, MBD3L5, MBIP, MCEE, MCM10, MDN1, MEAK7, MED12L, MED16, MED21, MED27, MESP1, METTL25B, METTL5, MFSD9, MIF4GD, MIS18BP1, MIX23, MKS1, MMP24, MNDA, MNX1, MOB1A, MOB1B, MOB2, MORN1, MPHOSPH10, MPHOSPH6, MPPED2, MRPL40, MRPS27, MRPS31, MRTO4, MS4A12, MTCL2, MTUS1
MTX2, MXD3, MXI1, MXRA8, MYBBP1A, MYBPH, MYCN, MYL3, MYL5, MYLK4, MYRFL, MYSM1, NAA10, NAA50, NACC2, NALCN, NAP1L3, NARF, NAT10, NBAS, NCAPD2, NCKAP5, NCL, NCOA4, NDP, NEPRO, NFX1, NGDN, NIFK, NIN, NIP7, NKIRAS2, NKRF, NKX2-3, NLE1, NLK, NMD3, NOC2L, NOC3L, NOC4L, NOL10, NOL11, NOL12, NOL6, NOL7, NOL8, NOL9, NOM1, NONO, NOP14
NOP16, NOP2, NOP53, NOP9, NOVA1, NPHP3, NPM2, NPM3, NPR1, NRG2, NRIP1, NSA2, NSD2, NSMAF, NSUN5, NT5C1B, NTRK3, NUB1, NUCKS1, NUDT14, NUDT16, NUDT8, NUFIP1, NUP188, NUSAP1, NVL, NWD1, OARD1, OLFM1, ORC4, OSBPL3, OSCP1, OSER1, OSGIN2, OSMR, OTUD7A, OTULINL, P2RX6, P3H1, P3H3, PACSIN1, PAFAH1B2, PAK1IP1, PARP1, PARP2, PAX9, PBDC1, PCDH1, PCDHAC1, PCDHGA2
PCID2, PCTP, PDCD7, PDGFRL, PDK3, PECAM1, PELI1, PELI2, PELI3, PELP1, PES1, PFDN1, PFKFB4, PFKL, PGAM2, PGRMC1, PHF6, PHLDA1, PHLDA2, PHTF1, PIGO, PIK3CB, PIM1, PIN4, PINX1, PITX1, PJA1, PKMYT1, PLEK, PLOD2, PLPP4, PNKP, PNO1, PNPLA3, PNRC1, PODXL, POLE3, POMT2, POP1, POP4, POP5, POP7, POPDC3, PPDPF, PPID, PPIL1, PPIL3, PPIL6, PPM1B, PPM1D
PPM1E, PPP1R12A, PPP1R1C, PPP1R3D, PPP1R7, PRAG1, PRDM1, PRDM5, PRIMA1, PRMT6, PRR19, PRR29, PRR35, PRRG2, PSTK, PTCH2, PTH1R, PTMS, PTPN6, PTPRJ, PTTG1, PTTG2, PUM3, PURG, PUS7L, PVALB, PWP2, PYCARD, PYDC2, PYHIN1, PYM1, QTRT2, RAB34, RAB8A, RABGEF1, RAC1, RAD51, RAD51AP2, RAG1, RARA, RARS1, RASSF4, RBBP5, RBIS, RBM19, RBM20, RBM28, RBM34, RBM43, RBMX2
RBMY1A1, RBMY1B, RBMY1D, RBMY1E, RBMY1F, RDM1, RELT, RESF1, REV1, REXO2, REXO4, REXO5, RGCC, RGS12, RGS6, RGS9BP, RHEBL1, RHOJ, RIMS3, RIN2, RIOX2, RLF, RNF115, RNF125, RNF144B, RNF169, RNF212B, RNF215, RNFT1, RORA, RPAP2, RPF1, RPF2, RPL10A, RPL13, RPL13A, RPL18, RPL18A, RPL19, RPL22, RPL22L1, RPL26, RPL26L1, RPL27, RPL29, RPL3, RPL34, RPL4, RPL5, RPL7
RPL7A, RPL7L1, RPL8, RPL9P8, RPP25L, RPP30, RPP38, RPS11, RPS17, RPS19BP1, RPS25, RPS26, RPS27, RPS27A, RPS27L, RPS3A, RPS6KA3, RPS6KA6, RRP1, RRP12, RRP1B, RRP36, RRP7A, RRP8, RRS1, RSL24D1, RSPH14, RTF2, RUSF1, RXRB, S100A13, S100A2, SALL1, SAMD15, SANBR, SAPCD2, SCAF11, SCAND3, SCML2, SCN5A, SDAD1, SDHA, SDHAF2, SELENBP1, SELENOH, SENP3, SERF2, SERTAD3, SETD7, SETMAR
SF3B3, SGF29, SH2D7, SH3TC1, SHLD3, SIPA1, SIRT2, SIX1, SIX6OS1, SKP2, SLBP, SLC11A1, SLC1A3, SLC30A3, SLC35F3, SLC6A13, SLC6A15, SLC7A10, SLX9, SMAD2, SMC2, SMG6, SMIM20, SMKR1, SMPDL3A, SNAPC1, SNAPC3, SNAPIN, SNORC, SNRNP35, SNX10, SNX15, SNX29, SNX30, SOSTDC1, SOX15, SP5, SPATA17, SPATS2L, SPC24, SPDEF, SPG11, SPOCD1, SPRY3, SPTBN4, SPTY2D1, SREK1IP1, SRP14, SRPK2, SRSF5
SRSF9, SS18L2, SSX1, SSX2, SSX3, SSX4, SSX5, SSX7, STAG2, STAG3, STEAP3, STK24, STK33, STON2, STX17, SUB1, SUMO1, SURF2, SURF6, SUZ12, SYCE3, SYDE2, TACSTD2, TAF13, TAF1B, TAF1D, TANK, TAOK2, TAPBP, TAS2R5, TBC1D1, TBCA, TBL1X, TBL3, TBPL1, TCEA1, TCEAL9, TCF19, TCHHL1, TECPR2, TENM2, TENT4B, TERB2, TFF3, TGDS, THAP3, THTPA, THUMPD3, TICAM1, TIFA
TMA16, TMA7, TMEM108, TMEM151A, TMEM178B, TMEM187, TMEM217, TMEM35B, TMEM42, TMX1, TNFAIP1, TNFRSF11B, TNFRSF9, TNNI1, TNNT2, TNPO1, TNPO2, TOP2A, TP53TG5, TPCN2, TRA2A, TRAF6, TRIM27, TRIM34, TRIM51, TRIM51G, TRIM52, TRIM60, TRMT10A, TRMT1L, TRMT5, TSEN15, TSG101, TSPYL1, TSPYL6, TSR2, TSSK3, TTC27, TTC3, TTK, TTLL2, TULP3, TUT4, TWIST2, TXK, TYW1, TYW1B, UBE2I, UBE2M, UBE2R2
UBE2T, UBE2W, UBFD1, UBLCP1, UBR3, UBXN8, UCHL5, UCK1, UFD1, UPF3B, URB2, USF3, USHBP1, USP36, USP37, USP42, USP46, UTP11, UTP14A, UTP14C, UTP15, UTP18, UTP20, UTP23, UTP3, UTP6, UTY, VASN, VEPH1, VGLL3, VMP1, VPS51, VSIG4, VSX1, VWA5A, WASHC2A, WASHC2C, WASL, WDCP, WDFY3, WDR12, WDR3, WDR36, WDR46, WDR55, WDR74, WDSUB1, WEE1, XDH, XKR4
XNDC1N, XPO6, XRN2, YAP1, ZBTB14, ZBTB43, ZC3H14, ZCCHC2, ZCCHC7, ZCCHC9, ZEB1, ZEB2, ZFAND2B, ZFP41, ZFP91, ZFX, ZFY, ZMAT4, ZMYM4, ZMYND8, ZNF106, ZNF121, ZNF136, ZNF146, ZNF16, ZNF175, ZNF275, ZNF276, ZNF286A, ZNF300, ZNF324B, ZNF330, ZNF354A, ZNF362, ZNF397, ZNF404, ZNF417, ZNF428, ZNF444, ZNF461, ZNF483, ZNF507, ZNF519, ZNF554, ZNF57, ZNF571, ZNF577, ZNF583, ZNF587, ZNF593
ZNF596, ZNF597, ZNF615, ZNF622, ZNF627, ZNF641, ZNF668, ZNF678, ZNF691, ZNF692, ZNF696, ZNF71, ZNF713, ZNF77, ZNF771, ZNF787, ZNF790, ZNF793, ZNF80, ZNF800, ZNF837, ZNF853, ZNF860, ZNF865, ZNF878, ZSCAN1, ZSCAN26, ZXDC, ZZZ3

Category: Nucleoli